BcmD, Cytochrome P450 (MITE MITE0000437; uniprot UPI000C089C81, genpept PPT15946.1)

Organism: Streptomyces cinnamoneus
Cluster: bicyclomycin (MIBiG BGC0001468)
Cofactors: Heme, NADP, Fe
Hydroxylation

Reaction 1: hydroxylation. BcmD catalyzes hydroxylation to form intermediate product dihydrobicyclomycin in the biosynthesis of bicyclomycin.
  CC1CCO[C@]2(C(O)[C@@](C)(O)CO)NC(=O)C1NC2=O => CC1CCO[C@]2(C(O)[C@@](C)(O)CO)NC(=O)[C@@]1(O)NC2=O [intermediate]
  reaction SMARTS: [#6:2](-[#6@:9]12\[#8:20]-[#6:19]-[#6:18]-[#6:17](-[#6:21])-[#6:13](-[#7:14]-[#6:15]-1=[#8:16])-[#6:11](=[#8:12])-[#7:10]-2)(-[#6@:4](-[#6:7]-[#8:8])(\[#8:6])-[#6:5])-[#8:3]>>[#6:2](-[#6@:9]12\[#8:20]-[#6:19]-[#6:18]-[#6:17](-[#6:21])-[#6@@:13](-[#7:14]-[#6:15]-1=[#8:16])(/[#8:3])-[#6:11](=[#8:12])-[#7:10]-2)(-[#6@:4](-[#6:7]-[#8:8])(\[#8:6])-[#6:5])-[#8:3]
  evidence: In vitro assay, Knock-out studies; doi:10.1038/s41598-019-56747-7, doi:10.1021/acs.biochem.7b00943

References: doi:10.1038/s41598-019-56747-7, doi:10.1021/acs.biochem.7b00943